# Hdlbp, high density lipoprotein binding protein (Rattus norvegicus)

Lipid-related gene in the LIPID MAPS Proteome Database (LMP012706). Gene ID 64474. UniProt Q3KRF2.

Alternate names: vigilin; HDL-binding protein; lipoprotein-binding protein; high density lipoprotein-binding protein;
Map Location: 9q36
Summary: mRNA expression in ovary is induced by hCG although expression in other tissues is not gonadotropin regulated [RGD, Feb 2006]
Similarity: Contains 14 KH domains
GO function: poly(A) RNA binding (IEA)
GO component: cytoplasm (IEA)
Domains: K Homology domain; K Homology domain, type 1